MNXR138207: 2-dehydro-3-deoxy-D-gluconate transport via proton symport, reversible

Reaction: PMF [side 1] + 2-dehydro-3-deoxy-D-gluconate [side 1] = PMF [side 2] + 2-dehydro-3-deoxy-D-gluconate [side 2]
Mass and charge balanced. Transport between compartments.

The same reaction in each source database:
- BiGG DDGLCNt2r (2-dehydro-3-deoxy-D-gluconate transport via proton symport, reversible): 2-Dehydro-3-deoxy-D-gluconate [cytosol] + H+ [cytosol] = 2-Dehydro-3-deoxy-D-gluconate [extracellular] + H+ [extracellular]
- BiGG DDGLCNt2rpp (2-dehydro-3-deoxy-D-gluconate transport via proton symport, reversible (periplasm)): 2-Dehydro-3-deoxy-D-gluconate [cytosol] + H+ [cytosol] = 2-Dehydro-3-deoxy-D-gluconate [periplasm] + H+ [periplasm]
- MetaCyc TRANS-RXN-113 (2-dehydro-3-deoxy-D-gluconate:proton symport): H+ [outside] + 2-dehydro-3-deoxy-D-gluconate [outside] <=> H+ [inside] + 2-dehydro-3-deoxy-D-gluconate [inside]
- Rhea 29943: 2-dehydro-3-deoxy-D-gluconate(in) + H(+)(in) = 2-dehydro-3-deoxy-D-gluconate(out) + H(+)(out)
- ModelSEED rxn05681 (2-dehydro-3-deoxy-D-gluconate transport via proton symport, reversible; 2-dehydro-3-deoxy-D-gluconate:proton symport; DDGLCNt2r; TRANS-RXN-113.cp): H+ [outside] + 2-keto-3-deoxygluconate [outside] = H+ [inside] + 2-keto-3-deoxygluconate [inside]
- ModelSEED rxn08319 (TRANS-RXN-113.cp; 2-dehydro-3-deoxy-D-gluconate transport via proton symport, reversible; 2-dehydro-3-deoxy-D-gluconate:proton symport): H+ [outside] + 2-keto-3-deoxygluconate [outside] = H+ [inside] + 2-keto-3-deoxygluconate [inside]
- VMH DDGLCNt2r: h [extracellular] + 2-Dehydro-3-deoxy-D-gluconate [extracellular] => h [cytosol] + 2-Dehydro-3-deoxy-D-gluconate [cytosol]
- VMH DDGLCNt2rpp: h [periplasm] + 2-Dehydro-3-deoxy-D-gluconate [periplasm] => h [cytosol] + 2-Dehydro-3-deoxy-D-gluconate [cytosol]
